UDP-N-acetyl-D-glucosamine biosynthesis I

Organisms with evidence: Arabidopsis thaliana, Escherichia coli str. K-12 substr. MG1655, Saccharomyces cerevisiae, Spinacia oleracea, Bifidobacterium bifidum, Sulfurisphaera tokodaii, Limosilactobacillus fermentum, Lactococcus lactis, Homo sapiens, Mycoplasmoides pneumoniae M129, Giardia duodenalis, Pyrococcus furiosus, Thermotoga maritima, Mycobacterium tuberculosis H37Rv, Campylobacter jejuni subsp. jejuni NCTC 11168 = ATCC 700819, Candida albicans, Rattus norvegicus, Drosophila melanogaster, Aedes aegypti
Source: MetaCyc

Steps:
1. α-D-glucose 6-phosphate <=> β-D-fructofuranose 6-phosphate (EC 5.3.1.9; PGLUCISOM-RXN)
   enzyme: phosphoglucose isomerase [Arabidopsis thaliana], encoded by PGI1 (At4g24620); located in plastid
   enzyme: glucose-6-phosphate isomerase [Escherichia coli], encoded by pgi (b4025); inhibited by phosphoenolpyruvate (competitive), D-gluconate 6-phosphate; located in cytosol
   enzyme: phosphohexose isomerase, gene not recorded; inhibited by Hg2+, Ni2+, Sr2+, Zn2+, Cd2+, D-gluconate 6-phosphate (competitive), D-ribulose 5-phosphate (competitive), D-ribose 5-phosphate (competitive)
   enzyme: glucose-6-phosphate isomerase [Saccharomyces cerevisiae], encoded by PGI1 (YBR196C)
   enzyme: glucose-6-phosphate isomerase, gene not recorded (protein cytosolic glucose-6-phosphate isomerase)
   enzyme: glucose-6-phosphate isomerase [Spinacia oleracea], encoded by GPIS; located in cytoplasm
   enzyme: glucose-6-phosphate isomerase [Bifidobacterium bifidum], encoded by pgi
   enzyme: glucose-6-phosphate isomerase [Sulfolobus tokodaii], encoded by ST0242 (STK_02420)
   enzyme: glucose-6-phosphate isomerase [Lactobacillus fermentum], encoded by fruI (Q83XM3)
   enzyme: glucose-6-phosphate isomerase [Lactococcus lactis], encoded by pgi (LL2168)
   enzyme: glucose-6-phosphate isomerase [Homo sapiens], encoded by GPI (P06744)
   enzyme: glucose-6-phosphate isomerase [Mycoplasma pneumoniae], encoded by pgi (MPN_250); located in cytosol
   enzyme: glucose-6-phosphate isomerase [Giardia intestinalis], encoded by GL50803_9115 (E2RTY6)
   enzyme: glucose-6-phosphate isomerase [Pyrococcus furiosus], encoded by pgiA (PF0196)
   enzyme: glucose-6-phosphate isomerase [Thermotoga maritima], encoded by pgi (TM_1385)
   enzyme: glucose-6-phosphate isomerase [Mycobacterium tuberculosis], encoded by pgi (Rv0946c); located in inner membrane (sensu Actinobacteria), cytosol
2. L-glutamine + β-D-fructofuranose 6-phosphate <=> L-glutamate + D-glucosamine 6-phosphate (EC 2.6.1.16; L-GLN-FRUCT-6-P-AMINOTRANS-RXN)
   enzyme: L-glutamine—D-fructose-6-phosphate aminotransferase [Escherichia coli], encoded by glmS (b3729); inhibited by N-iodoacetylglucosamine 6-phosphate (irreversible), L-glutamate (competitive), 2-deoxy-2-amino glucitol-6-phosphate (competitive), 6-diazo-5-oxo-L-norleucine (competitive), pyridoxal 5'-phosphate (competitive), diethylpyrocarbonate, iodoacetamide (irreversible), pyridoxal 5'-phosphate, glutarate semialdehyde (irreversible), N3-(4-methoxyfumaroyl)-L-2,3-diaminopropanoate (competitive), L-glutamate-5-semialdehyde (competitive), N-3-fumaroyl-L-2,3-diaminopropanoate (competitive); located in cytosol
   enzyme: D-glucosamine-6-phosphate synthase [Campylobacter jejuni], encoded by ptmF (Q0P8S8) + ptmA (Q0P8S6)
   enzyme: glucosamine:fructose-6-phosphate aminotransferase, gene not recorded
   enzyme: glucosamine-6-phosphate synthase [Candida albicans], encoded by GFA1 (CAALFM_C302280CA); inhibited by UDP-N-acetyl-α-D-glucosamine (noncompetitive)
   enzyme: glutamine:fructose-6-phosphate amidotransferase [Rattus norvegicus], encoded by Gfpt1 (P82808); inhibited by UDP-N-acetyl-α-D-glucosamine (competitive), 5,5'-dithio-bis-2-nitrobenzoate, 4,4'-dithiodipyridine (competitive), 6-diazo-5-oxo-L-norleucine (competitive)
   enzyme: glutamine—fructose-6-phosphate transaminase [Sulfolobus tokodaii], encoded by glmS (STK_21860)
   enzyme: glucosamine-fructose-6-phosphate aminotransferase [Drosophila melanogaster], encoded by Gfat1 (Q9Y093); inhibited by UDP-N-acetyl-α-D-glucosamine
   enzyme: glutamine:fructose-6-phosphate amidotransferase [Homo sapiens], encoded by GFPT1 (Q06210); inhibited by GMP, UDP-N-acetyl-D-galactosamine, CMP, dTMP, UMP, N-acetyl-D-glucosamine 6-phosphate, UDP-N-acetyl-α-D-glucosamine (competitive), AMP, D-glucosamine 6-phosphate (competitive)
   enzyme: L-glutamine-D-fructose-6-phosphate aminotransferase [Arabidopsis thaliana], encoded by GFAT
3. D-glucosamine 6-phosphate <=> α-D-glucosamine 1-phosphate (EC 5.4.2.10; 5.4.2.10-RXN)
   enzyme: phosphoglucosamine mutase [Escherichia coli], encoded by glmM (b3176); cofactors: glucosamine 1,6-diphosphate; located in cytosol
   enzyme: phosphoglucosamine mutase [Sulfolobus tokodaii], encoded by ST0242 (STK_02420)
   enzyme: phosphoglucosamine mutase [Campylobacter jejuni], encoded by pgmL (Q0P8K7)
4. acetyl-CoA + α-D-glucosamine 1-phosphate => N-acetyl-α-D-glucosamine 1-phosphate + coenzyme A + H+ (EC 2.3.1.157; 2.3.1.157-RXN)
   enzyme: glucosamine-1-phosphate N-acetyltransferase [Sulfolobus tokodaii], encoded by ST0452 (STK_04520)
   enzyme: glucosamine-1-phosphate acetyltransferase [Escherichia coli], encoded by glmU (b3730); cofactors: Mg2+; inhibited by N-acetyl-D-muramate, 2-nitro-5-thiocyanobenzoate, 5,5'-dithio-bis-2-nitrobenzoate, N-ethylmaleimide, N-acetyl-α-D-glucosamine 1-phosphate (competitive), N-acetyl-α-D-muramate 1-phosphate, iodoacetamide, p-hydroxymercuribenzoate, UDP-N-acetyl-α-D-muramate, dihydro-UDP-N-acetylmuramate; located in cytosol
5. UTP + N-acetyl-α-D-glucosamine 1-phosphate + H+ => UDP-N-acetyl-α-D-glucosamine + diphosphate (EC 2.7.7.23; NAG1P-URIDYLTRANS-RXN)
   enzyme: UDP-N-acetylglucosamine pyrophosphorylase [Saccharomyces cerevisiae], encoded by QRI1 (YDL103C)
   enzyme: UDP-N-acetylglucosamine pyrophosphorylase [Giardia intestinalis], encoded by UAP (Q8MUP8); cofactors: Mg2+; located in cytosol
   enzyme: UDP-N-acetylglucosamine pyrophosphorylase [Aedes aegypti], encoded by Uap (Q6GW02)
   enzyme: UDP-N-acetylglucosamine diphosphorylase [Sulfolobus tokodaii], encoded by ST0452 (STK_04520); cofactors: Mg2+
   enzyme: N-acetylglucosamine-1-phosphate uridyltransferase [Escherichia coli], encoded by glmU (b3730); cofactors: Mg2+; located in cytosol
   enzyme: UDP-N-acetylglucosamine pyrophosphorylase, gene not recorded (protein UDP-N-acetylglucosamine pyrophosphorylase subunit); activated by Zn2+, Ni2+, Co2+, Mg2+, Mn2+, Cu2+, Fe2+
   enzyme: N-acetylglucosamine-1-phosphate uridylyltransferase [Arabidopsis thaliana], encoded by AT2G35020.1 (At2g35020)

Genes (24): PGI1, pgi, GPIS, ST0242, fruI, GPI, GL50803_9115, pgiA, glmS, ptmF, ptmA, GFA1, Gfpt1, Gfat1, GFPT1, GFAT, glmM, pgmL, ST0452, glmU, QRI1, UAP, Uap, AT2G35020.1

Identifier: UDPNAGSYN-PWY
Synonyms: UDP-N-acetyl-D-glucosamine biosynthesis
Pathway class: UDP-N-acetyl-D-glucosamine Biosynthesis
Part of: O-antigen building blocks biosynthesis (E. coli); superpathway of mycolyl-arabinogalactan-peptidoglycan complex biosynthesis; superpathway of UDP-N-acetylglucosamine-derived O-antigen building blocks biosynthesis
Linked pathways: UDP-N-acetyl-α-D-glucosamine -> lipid IVA biosynthesis (E. coli)
Expected taxonomic range: Opisthokonta; Archaea; Bacteria
